# 1,2,3,4-Tetrahydro-alpha,7-dihydroxy-beta-(hydroxymethyl)-9-methoxy-3,4-dioxocyclopenta[c][1]benzopyran-6-propanal <=> 6-[2,3-Dihydroxy-1-(hydroxymethyl)propyl]-1,2-dihydro-7-hydroxy-9-methoxy-cyclopenta[c][1]benzopyran-3,4-dione
KEGG reaction R09414

Equation:
1,2,3,4-Tetrahydro-alpha,7-dihydroxy-beta-(hydroxymethyl)-9-methoxy-3,4-dioxocyclopenta[c][1]benzopyran-6-propanal <=> 6-[2,3-Dihydroxy-1-(hydroxymethyl)propyl]-1,2-dihydro-7-hydroxy-9-methoxy-cyclopenta[c][1]benzopyran-3,4-dione

Compounds:
  6-[2,3-Dihydroxy-1-(hydroxymethyl)propyl]-1,2-dihydro-7-hydroxy-9-methoxy-cyclopenta[c][1]benzopyran-3,4-dione (C19590, C17H18O8)
  1,2,3,4-Tetrahydro-alpha,7-dihydroxy-beta-(hydroxymethyl)-9-methoxy-3,4-dioxocyclopenta[c][1]benzopyran-6-propanal (C19591, C17H16O8)

Substrate-product pairs:
  6-[2,3-Dihydroxy-1-(hydroxymethyl)propyl]-1,2-dihydro-7-hydroxy-9-methoxy-cyclopenta[c][1]benzopyran-3,4-dione / 1,2,3,4-Tetrahydro-alpha,7-dihydroxy-beta-(hydroxymethyl)-9-methoxy-3,4-dioxocyclopenta[c][1]benzopyran-6-propanal (RC00099)

Pathways:
  Metabolism of xenobiotics by cytochrome P450 (map00980)

Orthologs:
  aflatoxin B1 aldehyde reductase (AKR7, K15303): human AKR7A3, AKR7L, AKR7A2

Comment:
  aflatoxin B1-aldehyde reductase; AKR7A2/3
